One subsystem of OptFlux repository model iOD907, a genome-scale metabolic model of Kluyveromyces lactis NRRL Y-1140: 2 reactions and 3 genes.

- C00001 H2O + C00152 L-Asparagine => C00049 L-Aspartate + C00014 NH3 in the cytoplasmic. R00485 C3 (L-Asparagine+H2O=>L-Aspartate+NH3) (EC 3.5.1.1, 3.5.1.38, 3.5.5.4), encoded by ASP1_KLULA_KLLA0D12980g.
- C00014 NH3 + C00002 ATP + C00049 L-Aspartate => C00152 L-Asparagine + C00013 Diphosphate + C00020 AMP in the cytoplasmic. R00483 C3 (ATP+L-Aspartate+NH3=>AMP+Diphosphate+L-Asparagine) (EC 6.3.1.1, 6.3.5.4), encoded by ASN1A_KLULA_KLLA0B10868g or ASN1B_KLULA_KLLA0D10285g.

Genes: ASP1_KLULA_KLLA0D12980g, ASN1A_KLULA_KLLA0B10868g, ASN1B_KLULA_KLLA0D10285g

Subsystem: Alanine, aspartate and glutamate metabolism and Cyanoamino acid metabolism and Nitrogen metabolism